Pathway figure: Novel metabolic pathway for PHBV production from an unrelated carbon source
Paper: Metabolic Engineering of a Novel Propionate-Independent Pathway for the Production of Poly(3-Hydroxybutyrate-co-3-Hydroxyvalerate) in Recombinant Salmonella enterica Serovar Typhimurium. Ilana S. Aldor, et al. Appl Environ Microbiol. 2002 Aug;68(8):3848-3854. PMC124029, F1
Candidate Homo sapiens genes, from OCR of the figure and alias matching: PAEP

Caption: Novel metabolic pathway for PHBV production from an unrelated carbon source. 1, Sbm; 2, methylmalonyl-CoA decarboxylase (YgfG); 3, 3-ketothiolase (PhaA); 4, acetoacetyl-CoA reductase (PhaB); 5, PHA synthase (PhaC); 6, 2-methylcitric acid synthase (PrpC). The citric acid cycle (left) and the 2-methylcitric acid cycle (right), which compete for acetyl-CoA and for propionyl-CoA, respectively, are shown. The 2-methylcitric acid cycle is blocked in the expression system described in this paper, as indicated. PHV, poly(3-hydroxyvalerate); PEP, phosphoenolpyruvate.
